Level of organisation: Molecular
Cell type: eukaryotic cell
Component: process gene expression (GO:0010467), object carnitine O-palmitoyltransferase 1, liver isoform (PR:000005835), action decreased
Upstream events: Inhibition, FoxA2
Downstream events: Decrease, Fatty acid beta-oxidation

Name: Down Regulation, CPT1A
Key event 472, AOP-Wiki

Part of:
- NR1I2 (Pregnane X Receptor, PXR)  activation leading to hepatic steatosis (AOP 60, as key event)
- G protein-coupled estrogen receptor 1 (GPER) signal pathway in the lipid metabolism disrupting effects (AOP 401, as key event)